Text mining of the figure suggests these Danio rerio genes: smad7, skp1, ltbp1, e2f4, sp1, smad1, rbx1, smad2, rock1
Text mining of the figure suggests these Homo sapiens genes: BAMBI, SMAD4, IFNG, SMAD6, SMAD7, TNF, CUL1, SKP1, LTBP1, E2F4, SP1, RHOA, FST, NODAL, SMAD1, RBX1, THBS1
Text mining of the figure suggests these Mus musculus genes: Bambi, Smad4, Ifng, Smad6, Smad7, Tnf, Cul1, Skp1, E2f4, sho, tp, Myc, Sp1, tu, Rhoa, Fst, Nodal, Smad1, ras, Rbx1, Thbs1, Smad2, Smad3

Caption: KEGG protein distribution of TGF-β pathway proteins observed among the core proteins. The identified TGF-β signaling proteins were mapped to KEGG. These proteins act as the bridge in the TGF-β signaling pathway, and show significant association with multiple functions in the TGF-β pathway, including osteoblast differentiation, neurogenesis, ventral mesoderm specification, induction of apoptosis, regulation of G1 arrest, and left-right axis determination
Paper: Uncovering the regeneration strategies of zebrafish organs: a comprehensive systems biology study on heart, cerebellum, fin, and retina regeneration. Fang-Yu Liu, et al. BMC Syst Biol. 2018;12(Suppl 2):29. PMC5861487, F3
Pathway figure: TGFB pathway
